Mir204 (MGI:MGI:2676879)
GO-CAM causal activity model. Organism: Mus musculus.

Annotated activities:
- Mir204 acts causally upstream of or within negative regulation of gene expression [PMID 21628588]
- Mir204 acts causally upstream of or within negative regulation of osteoblast differentiation [PMID 21628588]
- Mir204 acts causally upstream of or within long-term synaptic potentiation [PMID 25858512]
- Mir204 acts causally upstream of or within cellular response to decreased oxygen levels [PMID 19147652]
- Mir204 acts causally upstream of or within cellular hyperosmotic salinity response [PMID 17028171]
- Mir204 acts causally upstream of or within myelination [PMID 20805985]
- Mir204 acts causally upstream of or within cellular response to leukemia inhibitory factor [PMID 20439489]